major facilitator superfamily domain-containing protein 12
KEGG ortholog K26437
Symbol: MFSD12

## Functional classification
* KEGG Orthology (KO) > Brite Hierarchies > Protein families: signaling and cellular processes > Transporters
* Transporters > Other transporters > Electrochemical potential-driven transporters

## Genes in model organisms
* Homo sapiens (human): MFSD12
* Mus musculus (house mouse): Mfsd12
* Caenorhabditis elegans (nematode): mfsd-12
* Arabidopsis thaliana (thale cress): AT3G60070
* Rattus norvegicus (rat): Mfsd12
* Danio rerio (zebrafish): mfsd12a, mfsd12b
* Oryza sativa japonica (Japanese rice): 4343712

## Cross-references
* GO: 0033229
* TC: 2.A.2.7

## References
* Adelmann CH et al. MFSD12 mediates the import of cysteine into melanosomes and lysosomes. Nature 588:699-704 (2020) doi:10.1038/s41586-020-2937-x
* Osanai-Futahashi M et al. Identification of the Bombyx red egg gene reveals involvement of a novel transporter family gene in late steps of the insect ommochrome biosynthesis  pathway. J Biol Chem 287:17706-17714 (2012) doi:10.1074/jbc.M111.321331
